PDE4DIPP1 (Homo sapiens): relations recorded in Comparative Toxicogenomics Database

PDE4DIPP1 is affected by benzo[a]pyrene [PMID 30157460].